Regulon: LiuQ regulon
Organism: Burkholderia mallei ATCC 23344
Source: RegPrecise 3
Regulator type: Transcription factor
Regulation mode: repressor
Size: 5 genes in 2 operons
Method: comparative genomics reconstruction; positions are relative to the first gene's start codon
Biological process: Branched-chain amino acid degradation
Regulator family: TetR
Regulator locus tag: BMAA0801
Regulog: LiuQ - Burkholderia

Regulated operons:
Operon liuA-liuB-liuC-liuD
  Sites: CTGAGTGTTGCTCAA at -155 (score 5.3); TTGAGCAAGACTCAA at -55 (score 5.2)
  liuA (BMAA0802): Isovaleryl-CoA dehydrogenase (EC 1.3.99.10); Acyl-CoA dehydrogenase, short-chain specific (EC 1.3.99.2)
  liuB (BMAA0803): Methylcrotonyl-CoA carboxylase carboxyl transferase subunit (EC 6.4.1.4)
  liuC (BMAA0804): Methylglutaconyl-CoA hydratase (EC 4.2.1.18)
  liuD (BMAA0805): Methylcrotonyl-CoA carboxylase biotin-containing subunit (EC 6.4.1.4)
Operon liuQ
  Sites: TTGAGTCTTGCTCAA at -167 (score 5.2); TTGAGCAACACTCAG at -67 (score 5.3)
  liuQ (BMAA0801): Predicted transcriptional regulator LiuQ of leucine degradation pathway, TetR family
